Pathway figure: Biosynthetic route towards saxitoxin and shunt pathway
Paper: Biosynthetic route towards saxitoxin and shunt pathway. Shigeki Tsuchiya, et al. Sci Rep. 2016;6:20340. PMC4740887, F3

Caption: . Synthesis of 15N-labeled arginine (2′) and biosynthetic intermediates (3′, 4′, 7′).
